Organism: Homo sapiens

Regulation collected from pathway and interaction resources:
[this gene product] ([this gene product]) acts on [this gene product] [CellChatDB; PMID 32694982, 35253643]
PCDHA10 (Protocadherin alpha-10) activates [this gene product] [SIGNOR; PMID 16697637]
PCDHA2 (Protocadherin alpha-2) activates [this gene product] [SIGNOR; PMID 16697637]
AR (Androgen receptor) regulates transcription of [this gene product] [HTRIdb; PMID 20610535]

Intercellular roles and location: adhesion, cell adhesion, cell surface, cell surface ligand, intracellular, plasma membrane, plasma membrane transmembrane, receptor, transmembrane

Target: PCDHGA8
Identifier: Q9Y5G5
Protein name: Protocadherin gamma-A8